Possible Homo sapiens genes, matched automatically to the figure's text: RELA, RUBCN, HMGB1, IFI16, CGAS, NAT10, XRCC1, C1QBP, RAD50, MRE11, ATM, CCNE2, SOX10, SOX9, YY1, CTNNB1, CCNA1, PTBP1, DCBLD1, TFEB, YTHDF1, YTHDF2, METTL3, ALKBH3, H2AX, EEF1A2, SORBS3, FASN, PCK2, PDHA1, ABCF1, NUSAP1, METTL16, MECP2, ALDOA, G6PD, AK2, NSUN2, NMNAT1, IGF2BP3

Caption: Functions of Lactylation. Lactylation occurs on a variety of proteins and plays a crucial role in regulating multiple phenotypes. Here, we roughly categorize lactylated proteins into eight groups: immune regulation, stemness, DNA repair, autophagy, cell cycle, metabolic regulation, interaction between modifications, and other functions. Although the role of acetylation is partially indicated, the focus is mainly on the functions of lactylation. LA: lactylation; AC: acetylation; Ub: ubiquitination; BER: Base Excision Repair; HR: Homologous Recombination Repair; LLPS: Liquid - Liquid Phase Separation; FA: Fatty acid; PPP: Pentose Phosphate Pathway; NAM: Nicotinamide metabolism; AM: Adenylate metabolism GSH: Glutathione. The figure was drawn using Figdraw
Paper: Lactylation and acetylation: parallel paths, divergent deeds, and research dilemmas. Wei Jiang, et al. J Transl Med. 2026;24(NA). PMC13134354, F4
Pathway figure: Functions of Lactylation
